Fatty acid biosynthesis in Staphylococcus epidermidis (strain ATCC 12228 / FDA PCI 1200)

Class: Lipid metabolism

Member: Acyl carrier protein, gene acpP (SE_0907), UniProt Q8CPI2
  Location: Cytoplasm
  Function: Carrier of the growing fatty acid chain in fatty acid biosynthesis.
  Evidence for the pathway: by sequence model
Member: 3-oxoacyl-[acyl-carrier-protein] reductase FabG, gene fabG (SE_0906), UniProt Q8CPI3, EC 1.1.1.100
  a (3R)-hydroxyacyl-[ACP] + NADP(+) = a 3-oxoacyl-[ACP] + NADPH + H(+) [RHEA:17397]
Member: Beta-ketoacyl-[acyl-carrier-protein] synthase III 1, gene fabH1 (SE_0677), UniProt Q8CPT4, EC 2.3.1.180
  malonyl-[ACP] + acetyl-CoA + H(+) = 3-oxobutanoyl-[ACP] + CO2 + CoA [RHEA:12080]
  Location: Cytoplasm
  Evidence for the pathway: by sequence model
Member: Beta-ketoacyl-[acyl-carrier-protein] synthase III 2, gene fabH2 (SE_p512), UniProt Q8CUB8, EC 2.3.1.180
  malonyl-[ACP] + acetyl-CoA + H(+) = 3-oxobutanoyl-[ACP] + CO2 + CoA [RHEA:12080]
  Location: Cytoplasm
  Evidence for the pathway: by sequence model
